RHEA:68700: 16alpha,17beta-estriol 17-O-(beta-D-glucuronate) + 3'-phosphoadenylyl sulfate = 16alpha,17beta-estriol 17-O-(3-sulfo-beta-D-glucuronate) + adenosine 3',5'-bisphosphate + H(+)

Left side:
- 16alpha,17beta-estriol 17-O-(beta-D-glucuronate) [estriol 17-O-(β-D-glucuronide)(1−)]: CHEBI:178100; formula C24H31O9, charge -1; SMILES C[C@]12CC[C@@H]3c4ccc(O)cc4CC[C@H]3[C@@H]1C[C@@H](O)[C@@H]2O[C@@H]1O[C@H](C(=O)[O-])[C@@H](O)[C@H](O)[C@H]1O
- 3'-phosphoadenylyl sulfate [3'-phosphonato-5'-adenylyl sulfate(4−)]: CHEBI:58339; formula C10H11N5O13P2S, charge -4; SMILES Nc1ncnc2c1ncn2[C@@H]1O[C@H](COP(=O)([O-])OS(=O)(=O)[O-])[C@@H](OP(=O)([O-])[O-])[C@H]1O
Right side:
- 16alpha,17beta-estriol 17-O-(3-sulfo-beta-D-glucuronate) [estriol 17-O-(3-sulfo-β-D-glucuronide)(2−)]: CHEBI:178099; formula C24H30O12S, charge -2; SMILES C[C@]12CC[C@@H]3c4ccc(O)cc4CC[C@H]3[C@@H]1C[C@@H](O)[C@@H]2O[C@@H]1O[C@H](C(=O)[O-])[C@@H](O)[C@H](OS(=O)(=O)[O-])[C@H]1O
- adenosine 3',5'-bisphosphate [adenosine 3',5'-bismonophosphate(4−)]: CHEBI:58343; formula C10H11N5O10P2, charge -4; SMILES Nc1ncnc2c1ncn2[C@@H]1O[C@H](COP(=O)([O-])[O-])[C@@H](OP(=O)([O-])[O-])[C@H]1O
- H(+) [hydron]: CHEBI:15378; formula H, charge 1; SMILES [H+]
Reaction SMILES (left to right): [H][C@@]12CCC3=C(C=CC(O)=C3)[C@@]1([H])CC[C@]1(C)[C@@H](O[C@@H]3O[C@H](C(=O)[O-])[C@@H](O)[C@H](O)[C@H]3O)[C@H](O)C[C@@]21[H].NC1=NC=NC2=C1N=CN2[C@@H]1O[C@H](COP(=O)([O-])OS(=O)(=O)[O-])[C@@H](OP(=O)([O-])[O-])[C@H]1O>>[H][C@@]12CCC3=C(C=CC(O)=C3)[C@@]1([H])CC[C@]1(C)[C@@H](O[C@@H]3O[C@H](C(=O)[O-])[C@@H](O)[C@H](OS(=O)(=O)[O-])[C@H]3O)[C@H](O)C[C@@]21[H].NC1=NC=NC2=C1N=CN2[C@@H]1O[C@H](COP(=O)([O-])[O-])[C@@H](OP(=O)([O-])[O-])[C@H]1O.[H+]
Status: approved, chemically balanced.

Enzymes curated in Swiss-Prot (4 proteins, 4 organisms):
- Homo sapiens (Human): CHST10, Carbohydrate sulfotransferase 10 (O43529; physiological direction left-to-right; experimental; PMID:23269668)
- Mus musculus (Mouse): Chst10, Carbohydrate sulfotransferase 10 (Q6PGK7; physiological direction left-to-right; by similarity)
- Pongo abelii (Sumatran orangutan) (Pongo pygmaeus abelii): CHST10, Carbohydrate sulfotransferase 10 (Q5RBZ6; physiological direction left-to-right; by similarity)
- Rattus norvegicus (Rat): Chst10, Carbohydrate sulfotransferase 10 (O54702; physiological direction left-to-right; by similarity)

Literature: PMID:23269668
